MNXR203845: branched-chain 2-oxoacid:malonyl-[acyl-carrier protein] acyltransferase

Reaction: N(6)-[(R)-lipoyl]-L-lysyl-[lipoyl-carrier protein] (MNXM1090152) + 4-methyl-2-oxopentanoate (MNXM404) + carboxyacetyl-[acyl-carrier protein] (MNXM731937) = N(6)-[(R)-dihydrolipoyl]-L-lysyl-[lipoyl-carrier protein] (MNXM1091229) + 5-methyl-3-oxohexanoyl-[ACP] (MNXM1091342) + 2 CO2 (MNXM13)
Not balanced or not checked.
EC numbers: 2.3.1.328 (branched-chain 2-oxoacid:malonyl-[acyl-carrier protein] acyltransferase)

The same reaction in each source database:
- Rhea 84087: N(6)-[(R)-lipoyl]-L-lysyl-[lipoyl-carrier protein] + 4-methyl-2-oxopentanoate + malonyl-[ACP] + 2 H(+) = 5-methyl-3-oxohexanoyl-[ACP] + N(6)-[(R)-dihydrolipoyl]-L-lysyl-[lipoyl-carrier protein] + 2 CO2
